4,4'-Diisothiocyanostilbene-2,2'-Disulfonic Acid
Mus musculus, Comparative Toxicogenomics Database, MeSH D017878

4,4'-Diisothiocyanostilbene-2,2'-Disulfonic Acid results in decreased activity of protein:
- Ano6 (PMID 24478309)
- Clcn3 (PMID 17699636)
- Panx1 (PMID 19023039)
- Slc12a7 (PMID 10913127)

4,4'-Diisothiocyanostilbene-2,2'-Disulfonic Acid affects the secretion of protein:
- Il1b (PMID 15578659)

Interactions in context:
- AICDA results in increased susceptibility to 4,4'-Diisothiocyanostilbene-2,2'-Disulfonic Acid (PMID 23589568)
- 4,4'-Diisothiocyanostilbene-2,2'-Disulfonic Acid inhibits the reaction [Arsenic Trioxide results in increased expression of ATF4 protein] (PMID 27638049)
- 4,4'-Diisothiocyanostilbene-2,2'-Disulfonic Acid inhibits the reaction [Arsenic Trioxide results in increased expression of DDIT3 protein] (PMID 27638049)
- 4,4'-Diisothiocyanostilbene-2,2'-Disulfonic Acid inhibits the reaction [Arsenic Trioxide results in increased expression of EIF2AK3 protein modified form] (PMID 27638049)
- 4,4'-Diisothiocyanostilbene-2,2'-Disulfonic Acid inhibits the reaction [Arsenic Trioxide results in increased phosphorylation of EIF2S1 protein] (PMID 27638049)
- 4,4'-Diisothiocyanostilbene-2,2'-Disulfonic Acid inhibits the reaction [[Lipopolysaccharides co-treated with IFNG protein] results in increased expression of IL12B protein] (PMID 11907163)
- 4,4'-Diisothiocyanostilbene-2,2'-Disulfonic Acid inhibits the reaction [Arsenic Trioxide results in decreased expression of IL1B mRNA] (PMID 27461142)
- 4,4'-Diisothiocyanostilbene-2,2'-Disulfonic Acid inhibits the reaction [Arsenic Trioxide results in increased expression of ITPR1 protein modified form] (PMID 27638049)
- 4,4'-Diisothiocyanostilbene-2,2'-Disulfonic Acid inhibits the reaction [azaspiracid results in increased phosphorylation of and affects the localization of MAPK8 protein] (PMID 19815690)
- 4,4'-Diisothiocyanostilbene-2,2'-Disulfonic Acid inhibits the reaction [azaspiracid results in increased phosphorylation of and affects the localization of MAPK9 protein] (PMID 19815690)
- 4,4'-Diisothiocyanostilbene-2,2'-Disulfonic Acid inhibits the reaction [SLC4A2 protein results in increased uptake of Benzoic Acid] (PMID 9563070)
- 4,4'-Diisothiocyanostilbene-2,2'-Disulfonic Acid inhibits the reaction [Arsenic Trioxide results in decreased expression of TGFB1 mRNA] (PMID 27461142)

Effects on cell and tissue processes:
- 4,4'-Diisothiocyanostilbene-2,2'-Disulfonic Acid results in decreased calcium import into the mitochondrion, in Embryo, Mammalian, Fibroblasts, Cells, Cultured (PMID 27638049)
- miglustat inhibits the reaction [4,4'-Diisothiocyanostilbene-2,2'-Disulfonic Acid results in decreased monoatomic ion transport], in Nasal Mucosa, Epithelial Cells (PMID 19299496)
- 4,4'-Diisothiocyanostilbene-2,2'-Disulfonic Acid inhibits the reaction [Arsenic Trioxide results in decreased positive regulation of mitochondrial membrane potential], in Embryo, Mammalian, Fibroblasts, Mitochondria (PMID 27638049)
- 4,4'-Diisothiocyanostilbene-2,2'-Disulfonic Acid inhibits the reaction [Arsenic Trioxide results in increased positive regulation of PERK-mediated unfolded protein response], in Embryo, Mammalian, Fibroblasts, Cells, Cultured (PMID 27638049)
- 4,4'-Diisothiocyanostilbene-2,2'-Disulfonic Acid inhibits the reaction [Arsenic Trioxide results in increased positive regulation of reactive oxygen species biosynthetic process], in Embryo, Mammalian, Fibroblasts, Mitochondria (PMID 27638049)
- 4,4'-Diisothiocyanostilbene-2,2'-Disulfonic Acid inhibits the reaction [Tetradecanoylphorbol Acetate results in increased regulation of cell morphogenesis involved in phenotypic switching], in Microglia, Cell Line, Transformed (PMID 15781058)
- 4,4'-Diisothiocyanostilbene-2,2'-Disulfonic Acid inhibits the reaction [Nicotine results in increased transepithelial transport], in Trachea, Epithelium (PMID 21852683)
- 4,4'-Diisothiocyanostilbene-2,2'-Disulfonic Acid inhibits the reaction [[Nicotine results in increased transepithelial transport] which results in increased transport of Chlorides], in Trachea, Epithelium (PMID 21852683)
- 4,4'-Diisothiocyanostilbene-2,2'-Disulfonic Acid inhibits the reaction [[Nicotine results in increased transepithelial transport] which results in increased transport of Potassium], in Trachea, Epithelium (PMID 21852683)
